Relations of Homo sapiens HAS3 in Recon X, through Pathway Commons
The pairs below are inferred automatically from reactions and complexes. Any citations are for those, not for the pair itself.

HAS3 catalyses a step that follows the step catalysed by GALE [PMID 8651928, 8798477, 8798544, 9083017, 12512858]; HAS2 [PMID 8651928, 8798477, 8798544, 9083017, 12512858]; SLC35D1 [PMID 8651928, 8798477, 8798544, 9083017, 11322953, 12512858]; SLC35D2 [PMID 8651928, 8798477, 8798544, 9083017, 12512858, 15082721 and 1 more]; UAP1 [PMID 8025165, 8651928, 8798477, 8798544, 9083017, 9603950 and 1 more]; UAP1L1 [PMID 8651928, 8798477, 8798544, 9083017, 9603950, 12512858]; UGDH [PMID 8651928, 8798477, 8798544, 9083017, 9296457, 9737970 and 1 more].
HAS3 catalyses a step that precedes the step catalysed by CMPK1 [PMID 8651928, 8798477, 8798544, 9083017, 10462544, 11912132 and 1 more]; HAS2 [PMID 8651928, 8798477, 8798544, 9083017, 12512858]; NME1 [PMID 8651928, 8798477, 8798544, 9083017, 9924799, 12512858]; NME2 [PMID 8651928, 8798477, 8798544, 9083017, 9924799, 12512858]; NME3 [PMID 8651928, 8798477, 8798544, 9083017, 12512858]; NME6 [PMID 8651928, 8798477, 8798544, 9083017, 12512858]; RRM1 [PMID 8651928, 8798477, 8798544, 9083017, 12512858, 14729598 and 1 more]; RRM2 [PMID 8651928, 8798477, 8798544, 9083017, 12512858, 14729598 and 1 more]; SI [PMID 8651928, 8798477, 8798544, 9083017, 11945275, 12512858].
HAS3 controls consumption of 3-(4-deoxy-beta-D-gluc-4-enosyluronic acid)-N-acetyl-D-glucosamine [PMID 8651928, 8798477, 8798544, 9083017, 12512858]; UDP-N-acetyl-alpha-D-glucosamine(2-) [PMID 8651928, 8798477, 8798544, 9083017, 12512858]; UDP-alpha-D-glucuronate(3-) [PMID 8651928, 8798477, 8798544, 9083017, 12512858].
HAS3 controls production of 3-(4-deoxy-beta-D-gluc-4-enosyluronic acid)-N-acetyl-D-glucosamine [PMID 8651928, 8798477, 8798544, 9083017, 12512858]; UDP(3-) [PMID 8651928, 8798477, 8798544, 9083017, 12512858]; hyaluronic acid [PMID 8651928, 8798477, 8798544, 9083017, 12512858].